Organism: Leptospira borgpetersenii serovar Hardjo-bovis (strain JB197)

Member: Glycerol-3-phosphate acyltransferase, gene plsY (LBJ_1035), UniProt Q04TV3, EC 2.3.1.275
  an acyl phosphate + sn-glycerol 3-phosphate = a 1-acyl-sn-glycero-3-phosphate + phosphate [RHEA:34075]
  Location: Cell inner membrane; Multi-pass membrane protein
  Function: Catalyzes the transfer of an acyl group from acyl-phosphate (acyl-PO(4)) to glycerol-3-phosphate (G3P) to form lysophosphatidic acid (LPA). This enzyme utilizes acyl-phosphate as fatty acyl donor, but not acyl-CoA or acyl-ACP.
  Evidence for the pathway: by sequence model

Pathway: phospholipid metabolism (lipid metabolism) in Leptospira borgpetersenii serovar Hardjo-bovis (strain JB197).
